Ortholog: mitochondrial distribution and morphology protein 31
KEGG ortholog K17979
Symbol: MDM31

[Functional classification]
  KEGG Orthology (KO) > Brite Hierarchies > Protein families: genetic information processing > Mitochondrial biogenesis
  Mitochondrial biogenesis > Mitochondrial quality control factors > Mitochondrial dynamics > Morphogenesis factors

[Genes in model organisms]
  Saccharomyces cerevisiae (budding yeast): MDM31
  Schizosaccharomyces pombe (fission yeast): mdm31

[References]
  Dimmer KS et al. Mdm31 and Mdm32 are inner membrane proteins required for maintenance of mitochondrial shape and stability of mitochondrial DNA nucleoids in yeast. J Cell Biol 168:103-15 (2005) doi:10.1083/jcb.200410030
